Organism: Shigella sonnei (strain Ss046)

Sub-pathway: S-adenosyl-L-methionine from L-methionine
Step 1 of 1: S-adenosylmethionine synthase, gene metK (SSON_3096), UniProt Q3YXS9, EC 2.5.1.6
  L-methionine + ATP + H2O = S-adenosyl-L-methionine + phosphate + diphosphate [RHEA:21080]
  Cofactors: Mg(2+), K(+)
  Location: Cytoplasm
  Function: Catalyzes the formation of S-adenosylmethionine (AdoMet) from methionine and ATP. The overall synthetic reaction is composed of two sequential steps, AdoMet formation and the subsequent tripolyphosphate hydrolysis which occurs prior to release of AdoMet from the enzyme.
  Evidence for the pathway: by sequence model

Pathway: S-adenosyl-L-methionine biosynthesis (amino-acid biosynthesis) in Shigella sonnei (strain Ss046).
